A KEGG ortholog group

Pathways:
Bacterial secretion system (map03070)

Functional classification:
KEGG Orthology (KO) > Brite Hierarchies > Protein families: signaling and cellular processes > Secretion system
Secretion system > Type III secretion system > Type III secretion core apparatus

This ortholog is type III secretion protein O.
KEGG ortholog K04056
Symbol: yscO, sctO

Genes in model organisms:
Pseudomonas aeruginosa PAO1: pscO

Cross-references:
TC: 3.A.6.1

References:
Bergman T et al. The lcrB (yscN/U) gene cluster of Yersinia pseudotuberculosis is involved in Yop secretion and shows high homology to the spa gene clusters of Shigella flexneri and Salmonella typhimurium. J Bacteriol 176:2619-26 (1994) PMID:8169210
